Organism: Escherichia coli K-12 MG1655
Source: RegulonDB 14.5
Location: 4155001-4158223, forward strand
Promoter sequences: the transcription start is the capital letter

Genes in order:
1. argC (b3958): N-acetylglutamylphosphate reductase
2. argB (b3959): acetylglutamate kinase
3. argH (b3960): argininosuccinate lyase

Transcription units:
- argH; activated by ppGpp. Weak evidence.
- argC, argB, argH, from promoter argCp (sigma70), start -116 from argC, sequence aatggcggtaatttgtttttcattgttgacacacctctggtcatgatagtatcaatattcAtgcagtatttatgaataaaa; repressed by ArgR-L-arginine. Unrated evidence, PMID 326762, 400784, 16504055, 28644990, 32211022.

Operon: argCBH
